Reaction: D-ddCDP + ADP = D-ddCMP + ATP
Not balanced or not checked.
Compounds:
- D-ddCDP (MNXM167548; sabiorkM:23785)
- ADP (MNXM40333; chebi:456216), C10H12N5O10P2, charge -3, SMILES NC1=NC=NC2=C1N=CN2[C@@H]1O[C@H](COP(=O)([O-])OP(=O)([O-])[O-])[C@@H](O)[C@H]1O
- D-ddCMP (MNXM167549; sabiorkM:23760), C14H10F2N2, charge 0, SMILES NN=C1C2=CC=CC=C2C(F)(F)C2=CC=CC=C21
- ATP (MNXM3; chebi:30616), C10H12N5O13P3, charge -4, SMILES NC1=NC=NC2=C1N=CN2[C@@H]1O[C@H](COP(=O)([O-])OP(=O)([O-])OP(=O)([O-])[O-])[C@@H](O)[C@H]1O

The same reaction in each source database:
- SABIO-RK: ATP + D-ddCMP = ADP + D-ddCDP

Names: UMP/CMP kinase
EC numbers: 2.7.4.14 (UMP/CMP kinase)
Source identifiers: SABIO-RK 9706
MetaNetX MNXR133928
